Alkaloid network in R
Dual Catalytic Activity of a Cytochrome P450 Controls Bifurcation at a Metabolic Branch Point of Alkaloid Biosynthesis in Rauwolfia serpentina . Thu‐Thuy T. Dang, et al. Angew Chem Int Ed Engl. 2017 Aug 1;56(32):9440-9444. PMC5582599, F1

Alkaloid network in R. serpentina from strictosidine. Vomilenine is the central intermediate for the metabolic pathway to ajmaline, raucaffrinoline, raucaffricine, and 21‐hydroxysarpagane glucoside. Two routes from vomilenine to ajmaline are proposed. Functionally characterized enzymes are noted in black. Broken arrows represent uncharacterized reactions. The enzyme from this study is shown in red. VH=vinorine hydroxylase, VR1=19,20‐vomilenine reductase, VR2=1,2‐vomilenine reductase, PR=perakine reductase.
